Gokoto
KEGG drug D06955

Properties
Component: Ephedra herb, Apricot kernel, Glycyrrhiza, Gypsum, Mulberry bark

Efficacy
Antiasthmatic, Antitussive

Classification
Therapeutic category of drugs in Japan > 5  Crude drugs and Chinese medicine formulations > 52  Traditional Chinese medicines > 520  Traditional Chinese medicines > 5200  Traditional Chinese medicines
Classification of Japanese OTC drugs > Kampo preparations > 78 Kampo formulas (210 formulas)
Risk category of Japanese OTC drugs > Second-class OTC drugs > TCM formulas > Gokoto
Traditional Chinese Medicine in Japan > Formulas > Formulas for clearing heat > Formulas for clearing heat
Traditional Chinese Medicine in Japan > Formulas > Formulas for dampness > Cough suppressant and expectorant formulas

Comment
Therapeutic category: 5200
Product: D06955<JP>

Cross-references
PubChem: 51091297
